MNXR155261: CDP-choline: diacylglycerol choline phosphotransferase (14:0/16:1(9Z))

Reaction: 1,2-Diacyl-sn-glycerol(14:0/16:1(9Z)) (MNXM1091499) + CDP-choline (MNXM1103046) = Phosphatidylcholine(14:0/16:1(9Z)) (MNXM1093704) + CMP (MNXM1103302)
Not balanced or not checked.
Compounds:
- 1,2-Diacyl-sn-glycerol(14:0/16:1(9Z)) (MNXM1091499; biggM:12dgr1401619Z)
- CDP-choline (MNXM1103046; chebi:58779), C14H25N4O11P2, charge -1, SMILES C[N+](C)(C)CCOP(=O)([O-])OP(=O)([O-])OC[C@H]1O[C@@H](N2C=CC(N)=NC2=O)[C@H](O)[C@@H]1O
- Phosphatidylcholine(14:0/16:1(9Z)) (MNXM1093704; biggM:pc1401619Z)
- CMP (MNXM1103302; chebi:60377), C9H12N3O8P, charge -2, SMILES NC1=NC(=O)N([C@@H]2O[C@H](COP(=O)([O-])[O-])[C@@H](O)[C@H]2O)C=C1

The same reaction in each source database:
- BiGG CHOPT_MYRS_HDE_c (CDP-choline: diacylglycerol choline phosphotransferase (14:0/16:1(9Z))): CMP C9H12N3O8P + H+ + Phosphatidylcholine(14:0/16:1(9Z)) = CDPcholine C14H25N4O11P2 + 1,2-Diacyl-sn-glycerol(14:0/16:1(9Z))
